# Grm1
Organism: Mus musculus
Protein name: Metabotropic glutamate receptor 1

Ligands in cell-cell communication lists:
- Efnb2 (Ephrin-B2): listed by Baccin 2020, Cain 2020, ConnectomeDB2025, LIANA mouse consensus, OmniPath ligrecextra, Skelly 2018; inferred from the human pair; membrane ligand; curators' verdict: not expressed; PMID 15745950
- Agt (Angiotensinogen): listed by NicheNet v1; predicted
- Avp (Vasopressin-neurophysin 2-copeptin): listed by NicheNet v1; predicted
- Cck (Cholecystokinin): listed by NicheNet v1; predicted
- Edn1 (Endothelin-1): listed by NicheNet v1; predicted
- Edn2 (Endothelin-2): listed by NicheNet v1; predicted
- Edn3 (Endothelin-3): listed by NicheNet v1; predicted
- F2 (Prothrombin): listed by NicheNet v1; predicted
- Gast (Gastrin): listed by NicheNet v1; predicted
- Gcg (Pro-glucagon): listed by NicheNet v1; predicted
- Ghrl (Appetite-regulating hormone): listed by NicheNet v1; predicted
- Glu (made or released through Gls+Slc17a6+Slc17a7+Slc17a8): listed by NeuronChatDB; Neurotransmitter
- Gnrh1 (Progonadoliberin-1): listed by NicheNet v1; predicted
- Grp (Gastrin-releasing peptide): listed by NicheNet v1; predicted
- Hcrt (Hypocretin neuropeptide precursor): listed by NicheNet v1; predicted
- L-Glutamic acid: listed by MEBOCOST; metabolite receptor; PMID 7957959, 22892214, 33145952
- Manf (Mesencephalic astrocyte-derived neurotrophic factor): listed by NicheNet v1; predicted
- Nenf (Neudesin): listed by NicheNet v1; predicted
- Nmb (Neuromedin-B): listed by NicheNet v1; predicted
- Npff (Pro-FMRFamide-related neuropeptide FF): listed by NicheNet v1; predicted
- Nts (Neurotensin/neuromedin N): listed by NicheNet v1; predicted
- Oxt (Oxytocin-neurophysin 1): listed by NicheNet v1; predicted
- Pmch (Pro-MCH): listed by NicheNet v1; predicted
- Prok1 (Prokineticin-1): listed by NicheNet v1; predicted
- Qrfp (Orexigenic neuropeptide QRFP): listed by NicheNet v1; predicted
- Saa1 (Serum amyloid A-1 protein): listed by NicheNet v1; predicted
- Slc17a6+Gls: listed by CellChatDB v2; Glutamate signalling; non-protein signaling; PMID 24155668, 14612154
- Slc17a6+Gls2: listed by CellChatDB v2; Glutamate signalling; non-protein signaling; PMID 24155668, 14612154
- Slc17a7+Gls: listed by CellChatDB v2; Glutamate signalling; non-protein signaling; PMID 24155668, 14612154
- Slc17a7+Gls2: listed by CellChatDB v2; Glutamate signalling; non-protein signaling; PMID 24155668, 14612154
- Slc17a8+Gls: listed by CellChatDB v2; Glutamate signalling; non-protein signaling; PMID 24155668, 14612154
- Slc17a8+Gls2: listed by CellChatDB v2; Glutamate signalling; non-protein signaling; PMID 24155668, 14612154
- Slc1a1+Gls: listed by CellChatDB v2; Glutamate signalling; non-protein signaling; PMID 24155668, 14612154
- Slc1a1+Gls2: listed by CellChatDB v2; Glutamate signalling; non-protein signaling; PMID 24155668, 14612154
- Slc1a2+Gls: listed by CellChatDB v2; Glutamate signalling; non-protein signaling; PMID 24155668, 14612154
- Slc1a2+Gls2: listed by CellChatDB v2; Glutamate signalling; non-protein signaling; PMID 24155668, 14612154
- Slc1a3+Gls: listed by CellChatDB v2; Glutamate signalling; non-protein signaling; PMID 24155668, 14612154
- Slc1a3+Gls2: listed by CellChatDB v2; Glutamate signalling; non-protein signaling; PMID 24155668, 14612154
- Slc1a6+Gls: listed by CellChatDB v2; Glutamate signalling; non-protein signaling; PMID 24155668, 14612154
- Slc1a6+Gls2: listed by CellChatDB v2; Glutamate signalling; non-protein signaling; PMID 24155668, 14612154
- Slc1a7+Gls: listed by CellChatDB v2; Glutamate signalling; non-protein signaling; PMID 24155668, 14612154
- Slc1a7+Gls2: listed by CellChatDB v2; Glutamate signalling; non-protein signaling; PMID 24155668, 14612154
- Trh (Pro-thyrotropin-releasing hormone): listed by NicheNet v1; predicted
- Uts2 (Urotensin-2): listed by NicheNet v1; predicted
- Uts2b (Urotensin-2B): listed by NicheNet v1; predicted
- Xcl1 (Lymphotactin): listed by NicheNet v1; predicted